An enzyme

[Reaction]
* ergosta-5,7,24(28)-trien-3beta-ol + NADPH + H+ + O2 = ergosta-5,7,22,24(28)-tetraen-3beta-ol + NADP+ + 2 H2O

[Reactions in KEGG]
* beta-Sitosterol + NADPH + H+ + Oxygen <=> Stigmasterol + NADP+ + 2 H2O (R07489)
* 24-epi-Campesterol + NADPH + H+ + Oxygen <=> Brassicasterol + NADP+ + 2 H2O (R11097)
* 5-Dehydroepisterol + NADPH + H+ + Oxygen <=> Ergosta-5,7,22,24(28)-tetraen-3beta-ol + NADP+ + 2 H2O (R07506)

[Substrates]
* ergosta-5,7,24(28)-trien-3beta-ol; NADPH; H+; O2

[Products]
* ergosta-5,7,22,24(28)-tetraen-3beta-ol; NADP+; H2O

[Pathways]
* Steroid biosynthesis (map00100)
* Metabolic pathways (map01100)
* Biosynthesis of secondary metabolites (map01110)

This enzyme is sterol 22-desaturase.
EC 1.14.19.41
Class: Oxidoreductases > Acting on paired donors, with incorporation or reduction of molecular oxygen > With oxidation of a pair of donors resulting in the reduction of O2 to two molecules of water
Systematic name: ergosta-5,7,24(28)-trien-3beta-ol,NADPH:oxygen oxidoreductase (22,23-dehydrogenating)
Also called: ERG5 (gene name); CYP710A (gene name)

[Comment]
* A heme-thiolate protein (P-450). The enzyme, found in yeast and plants, catalyses the introduction of a double bond between the C-22 and C-23 carbons of certain sterols. In yeast the enzyme acts on ergosta-5,7,24(28)-trien-3beta-ol, a step in the biosynthesis of ergosterol. The enzyme from the plant Arabidopsis thaliana acts on sitosterol and 24-epi-campesterol, producing stigmasterol and brassicasterol, respectively.

[Orthologs]
* sterol 22-desaturase (CYP710A, K09832): Arabidopsis CYP710A3, CYP710A4, CYP710A2, CYP710A1
* sterol 22-desaturase (ERG5, CYP61A, K09831): budding yeast ERG5

[History]
* EC 1.14.19.41 created 2015

[References]
* Kelly SL et al. Purification and reconstitution of activity of Saccharomyces cerevisiae P450 61,  a sterol delta 22-desaturase. FEBS Lett 377:217-20 (1995) PMID:8543054
* Skaggs BA et al. Cloning and characterization of the Saccharomyces cerevisiae C-22 sterol desaturase gene, encoding a second cytochrome P-450 involved in ergosterol biosynthesis. Gene 169:105-9 (1996) PMID:8635732
* Morikawa T et al. Cytochrome P450 CYP710A encodes the sterol C-22 desaturase in Arabidopsis and tomato. Plant Cell 18:1008-22 (2006) PMID:16531502
